# Phosphogluconate dehydratase (edd, b1851, UniProt P0ADF6); also called 6-phosphogluconate dehydratase

Organism: Escherichia coli K-12 MG1655
EC: 4.2.1.12
General function: Involved in phosphogluconate dehydratase activity
Specific function: 6-phospho-D-gluconate = 2-dehydro-3-deoxy-6- phospho-D-gluconate + H(2)O

## Reactions
gluconate 6-phosphate => Water + 2-Keto-3-deoxy-6-phosphogluconic acid

## Metabolites
2-Keto-3-deoxy-6-phosphogluconic acid; 6-Phosphogluconic acid; Water

## Gene Ontology
Function: carbon-oxygen lyase activity; catalytic activity; hydro-lyase activity; lyase activity; phosphogluconate dehydratase activity
Process: carbohydrate metabolic process; cellular carbohydrate metabolic process; Entner-Doudoroff pathway; metabolic process; primary metabolic process

## References
PMID 9278503, PMID 8344525, PMID 1624451, PMID 16738553, PMID 9097040